A KEGG module

[Reaction steps]
1. Dermatan sulfate => (GalNAc)2 (GlcA)1 (LIdoA)1 (S)3. Dermatan sulfate + H2O <=> Dermatan sulfate + G13041 (R07820, EC 3.2.-.-).
2. (GalNAc)2 (GlcA)1 (LIdoA)1 (S)3 => (GalNAc)2 (GlcA)1 (LIdoA)1 (S)2. G13041 + H2O <=> G13042 + Sulfate (R07821, EC 3.1.6.13); catalysed by iduronate 2-sulfatase (IDS, K01136). Genes: human IDS.
3. (GalNAc)2 (GlcA)1 (LIdoA)1 (S)2 => (GalNAc)2 (GlcA)1 (S)2. G13042 + H2O <=> G12336 + L-Iduronic acid (R07822, EC 3.2.1.76); catalysed by L-iduronidase (IDUA, K01217). Genes: human IDUA.
4. (GalNAc)2 (GlcA)1 (S)2 => (GalNAc)2 (GlcA)1 (S)1. G12336 + H2O <=> G13043 + Sulfate (R07823, EC 3.1.6.12); catalysed by arylsulfatase B (ARSB, K01135). Genes: human ARSB.
5. (GalNAc)2 (GlcA)1 (S)1 => DWA-2. G13043 + H2O <=> DWA-2 + N-Acetylgalactosamine (R07824, EC 3.2.1.35); catalysed by hyaluronoglucosaminidase (hya, K01197). Genes: human HYAL4, HYAL1, SPAM1, HYAL3, HYAL2.

[Required orthologs, block by block]
1. a step with no known enzyme
2. iduronate 2-sulfatase (IDS, K01136)
3. L-iduronidase (IDUA, K01217)
4. arylsulfatase B (ARSB, K01135)
5. hyaluronoglucosaminidase (hya, K01197)
6. beta-glucuronidase (uidA, GUSB, K01195)

[Logical definition]
-- K01136 K01217 K01135 K01197 K01195

The module described above: Dermatan sulfate degradation
KEGG module M00076
Class: Pathway modules > Glycan metabolism > Glycosaminoglycan metabolism

[Pathways]
Glycosaminoglycan degradation (map00531)
Metabolic pathways (map01100)
